SynGO synapse annotation of Gipc1
Organism: Rattus norvegicus
Type: Gene Ontology causal activity model
Rationale: Figure 2 shows immuno-EM on GIPC1 in rodent hippocampus, which is found both in the pre- and post-synapse. Fig2c shows clear immunoreactivity by light microscopy in wild type which is not present in the Gipc1 null, indicating that the antibody is specific. Fig 2f and g show immunoreactivity in the presynapse by DAB and immunogold methods respectively. Panels e and h show immunoreactivity in the postsynaptic compartment with the same two methods.. Experimental description: The immuno-EM was done on rat and mouse (M&M "Adult male mice or Sprague-Dawley rats were anesthetized, perfused, and processed for light or electron microscopy as described previously") the panels in Fig2 e-i are not further specified "Ultrastructural analysis of GIPC1 in adult rodent hippocampus." 8/7/2017 Pim - The lack of species information in Fig.2e-i is problematic. I have contacted the authors ([e-mail address]; email dd 8/7/2017) for additional information. Answer: "For Fig.2 the species of the tissues used in panels e-i, Images (e, f, g, h) are rat. Image (i) is mouse." I have made annotation to rat species.

Annotated activities:
1. activity of Gipc1 [PMID 16819522]
   occurs in: postsynapse (part of Schaffer collateral - CA1 synapse) [PMID 16819522]

Gene products: Gipc1